Taz1p (UniProt N1NWI7) (part 4 of 35)

Organism: Saccharomyces cerevisiae S288C

Reactions:
2-MLCL(16:0/16:0/16:0/0:0) => CL(10:0/15:1(11Z)/15:1(9Z)/22:1(9Z))
2-MLCL(16:0/16:0/16:0/0:0) => CL(10:0/15:1(11Z)/15:1(9Z)/24:0)
2-MLCL(16:0/16:0/16:0/0:0) => CL(10:0/15:1(11Z)/15:1(9Z)/24:1(11Z))
2-MLCL(16:0/16:0/16:0/0:0) => CL(10:0/15:1(11Z)/15:1(9Z)/24:1(9Z))
2-MLCL(16:0/16:0/16:0/0:0) => CL(10:0/15:1(11Z)/15:1(9Z)/26:0)
2-MLCL(16:0/16:0/16:0/0:0) => CL(10:0/15:1(11Z)/15:1(9Z)/26:1(11Z))
2-MLCL(16:0/16:0/16:0/0:0) => CL(10:0/15:1(11Z)/15:1(9Z)/26:1(9Z))
2-MLCL(16:0/16:0/16:0/0:0) => CL(10:0/15:1(11Z)/15:1(9Z)/28:0)
2-MLCL(16:0/16:0/16:0/0:0) => CL(10:0/15:1(11Z)/15:1(9Z)/28:1(11Z))
2-MLCL(16:0/16:0/16:0/0:0) => CL(10:0/15:1(11Z)/15:1(9Z)/28:1(9Z))
2-MLCL(16:0/16:0/16:0/0:0) => CL(10:0/15:1(11Z)/15:1(9Z)/30:0)
2-MLCL(16:0/16:0/16:0/0:0) => CL(10:0/15:1(11Z)/16:0/23:1(11Z))
2-MLCL(16:0/16:0/16:0/0:0) => CL(10:0/15:1(11Z)/16:0/23:1(9Z))
2-MLCL(16:0/16:0/16:0/0:0) => CL(10:0/15:1(11Z)/16:0/25:0)
2-MLCL(16:0/16:0/16:0/0:0) => CL(10:0/15:1(11Z)/16:0/25:1(11Z))
2-MLCL(16:0/16:0/16:0/0:0) => CL(10:0/15:1(11Z)/16:0/25:1(9Z))
2-MLCL(16:0/16:0/16:0/0:0) => CL(10:0/15:1(11Z)/16:0/27:0)
2-MLCL(16:0/16:0/16:0/0:0) => CL(10:0/15:1(11Z)/16:0/27:1(11Z))
2-MLCL(16:0/16:0/16:0/0:0) => CL(10:0/15:1(11Z)/16:0/27:1(9Z))
2-MLCL(16:0/16:0/16:0/0:0) => CL(10:0/15:1(11Z)/16:0/29:0)
2-MLCL(16:0/16:0/16:0/0:0) => CL(10:0/15:1(11Z)/16:1(11Z)/23:1(11Z))
2-MLCL(16:0/16:0/16:0/0:0) => CL(10:0/15:1(11Z)/16:1(11Z)/23:1(9Z))
2-MLCL(16:0/16:0/16:0/0:0) => CL(10:0/15:1(11Z)/16:1(11Z)/25:0)
2-MLCL(16:0/16:0/16:0/0:0) => CL(10:0/15:1(11Z)/16:1(11Z)/25:1(11Z))
2-MLCL(16:0/16:0/16:0/0:0) => CL(10:0/15:1(11Z)/16:1(11Z)/25:1(9Z))
2-MLCL(16:0/16:0/16:0/0:0) => CL(10:0/15:1(11Z)/16:1(11Z)/27:0)
2-MLCL(16:0/16:0/16:0/0:0) => CL(10:0/15:1(11Z)/16:1(11Z)/27:1(11Z))
2-MLCL(16:0/16:0/16:0/0:0) => CL(10:0/15:1(11Z)/16:1(11Z)/27:1(9Z))
2-MLCL(16:0/16:0/16:0/0:0) => CL(10:0/15:1(11Z)/16:1(11Z)/29:0)
2-MLCL(16:0/16:0/16:0/0:0) => CL(10:0/15:1(11Z)/16:1(9Z)/23:1(11Z))
2-MLCL(16:0/16:0/16:0/0:0) => CL(10:0/15:1(11Z)/16:1(9Z)/23:1(9Z))
2-MLCL(16:0/16:0/16:0/0:0) => CL(10:0/15:1(11Z)/16:1(9Z)/25:0)
2-MLCL(16:0/16:0/16:0/0:0) => CL(10:0/15:1(11Z)/16:1(9Z)/25:1(11Z))
2-MLCL(16:0/16:0/16:0/0:0) => CL(10:0/15:1(11Z)/16:1(9Z)/25:1(9Z))
2-MLCL(16:0/16:0/16:0/0:0) => CL(10:0/15:1(11Z)/16:1(9Z)/27:1(11Z))
2-MLCL(16:0/16:0/16:0/0:0) => CL(10:0/15:1(11Z)/16:1(9Z)/27:1(9Z))
2-MLCL(16:0/16:0/16:0/0:0) => CL(10:0/15:1(11Z)/16:1(9Z)/29:0)
2-MLCL(16:0/16:0/16:0/0:0) => CL(10:0/15:1(11Z)/18:0/23:1(11Z))
2-MLCL(16:0/16:0/16:0/0:0) => CL(10:0/15:1(11Z)/18:0/23:1(9Z))
2-MLCL(16:0/16:0/16:0/0:0) => CL(10:0/15:1(11Z)/18:0/25:0)
2-MLCL(16:0/16:0/16:0/0:0) => CL(10:0/15:1(11Z)/18:0/25:1(11Z))
2-MLCL(16:0/16:0/16:0/0:0) => CL(10:0/15:1(11Z)/18:0/25:1(9Z))
2-MLCL(16:0/16:0/16:0/0:0) => CL(10:0/15:1(11Z)/18:0/27:0)
2-MLCL(16:0/16:0/16:0/0:0) => CL(10:0/15:1(11Z)/18:0/27:1(11Z))
2-MLCL(16:0/16:0/16:0/0:0) => CL(10:0/15:1(11Z)/18:0/27:1(9Z))
2-MLCL(16:0/16:0/16:0/0:0) => CL(10:0/15:1(11Z)/18:0/29:0)
2-MLCL(16:0/16:0/16:0/0:0) => CL(10:0/15:1(11Z)/18:1(11Z)/23:1(11Z))
2-MLCL(16:0/16:0/16:0/0:0) => CL(10:0/15:1(11Z)/18:1(11Z)/23:1(9Z))
2-MLCL(16:0/16:0/16:0/0:0) => CL(10:0/15:1(11Z)/18:1(11Z)/25:0)
2-MLCL(16:0/16:0/16:0/0:0) => CL(10:0/15:1(11Z)/18:1(11Z)/25:1(11Z))
2-MLCL(16:0/16:0/16:0/0:0) => CL(10:0/15:1(11Z)/18:1(11Z)/25:1(9Z))
2-MLCL(16:0/16:0/16:0/0:0) => CL(10:0/15:1(11Z)/18:1(11Z)/27:0)
2-MLCL(16:0/16:0/16:0/0:0) => CL(10:0/15:1(11Z)/18:1(11Z)/27:1(11Z))
2-MLCL(16:0/16:0/16:0/0:0) => CL(10:0/15:1(11Z)/18:1(11Z)/27:1(9Z))
2-MLCL(16:0/16:0/16:0/0:0) => CL(10:0/15:1(11Z)/18:1(11Z)/29:0)
2-MLCL(16:0/16:0/16:0/0:0) => CL(10:0/15:1(11Z)/18:1(9Z)/23:1(11Z))
2-MLCL(16:0/16:0/16:0/0:0) => CL(10:0/15:1(11Z)/18:1(9Z)/23:1(9Z))
2-MLCL(16:0/16:0/16:0/0:0) => CL(10:0/15:1(11Z)/18:1(9Z)/25:0)
2-MLCL(16:0/16:0/16:0/0:0) => CL(10:0/15:1(11Z)/18:1(9Z)/25:1(11Z))
2-MLCL(16:0/16:0/16:0/0:0) => CL(10:0/15:1(11Z)/18:1(9Z)/25:1(9Z))
2-MLCL(16:0/16:0/16:0/0:0) => CL(10:0/15:1(11Z)/18:1(9Z)/27:0)
2-MLCL(16:0/16:0/16:0/0:0) => CL(10:0/15:1(11Z)/18:1(9Z)/27:1(11Z))
2-MLCL(16:0/16:0/16:0/0:0) => CL(10:0/15:1(11Z)/18:1(9Z)/27:1(9Z))
2-MLCL(16:0/16:0/16:0/0:0) => CL(10:0/15:1(11Z)/18:1(9Z)/29:0)
2-MLCL(16:0/16:0/16:0/0:0) => CL(10:0/15:1(11Z)/20:0/23:1(11Z))
2-MLCL(16:0/16:0/16:0/0:0) => CL(10:0/15:1(11Z)/20:0/23:1(9Z))
2-MLCL(16:0/16:0/16:0/0:0) => CL(10:0/15:1(11Z)/20:0/25:0)
2-MLCL(16:0/16:0/16:0/0:0) => CL(10:0/15:1(11Z)/20:0/25:1(11Z))
2-MLCL(16:0/16:0/16:0/0:0) => CL(10:0/15:1(11Z)/20:0/25:1(9Z))
2-MLCL(16:0/16:0/16:0/0:0) => CL(10:0/15:1(11Z)/20:0/27:0)
2-MLCL(16:0/16:0/16:0/0:0) => CL(10:0/15:1(11Z)/20:0/27:1(11Z))
2-MLCL(16:0/16:0/16:0/0:0) => CL(10:0/15:1(11Z)/20:0/27:1(9Z))
2-MLCL(16:0/16:0/16:0/0:0) => CL(10:0/15:1(11Z)/20:1(11Z)/23:1(11Z))
2-MLCL(16:0/16:0/16:0/0:0) => CL(10:0/15:1(11Z)/20:1(11Z)/23:1(9Z))
2-MLCL(16:0/16:0/16:0/0:0) => CL(10:0/15:1(11Z)/20:1(11Z)/25:0)
2-MLCL(16:0/16:0/16:0/0:0) => CL(10:0/15:1(11Z)/20:1(11Z)/25:1(11Z))
2-MLCL(16:0/16:0/16:0/0:0) => CL(10:0/15:1(11Z)/20:1(11Z)/25:1(9Z))
2-MLCL(16:0/16:0/16:0/0:0) => CL(10:0/15:1(11Z)/20:1(11Z)/27:0)
2-MLCL(16:0/16:0/16:0/0:0) => CL(10:0/15:1(11Z)/20:1(11Z)/27:1(11Z))
2-MLCL(16:0/16:0/16:0/0:0) => CL(10:0/15:1(11Z)/20:1(11Z)/27:1(9Z))
2-MLCL(16:0/16:0/16:0/0:0) => CL(10:0/15:1(11Z)/20:1(13Z)/23:1(11Z))
2-MLCL(16:0/16:0/16:0/0:0) => CL(10:0/15:1(11Z)/20:1(13Z)/23:1(9Z))
2-MLCL(16:0/16:0/16:0/0:0) => CL(10:0/15:1(11Z)/20:1(13Z)/25:0)
2-MLCL(16:0/16:0/16:0/0:0) => CL(10:0/15:1(11Z)/20:1(13Z)/25:1(11Z))
2-MLCL(16:0/16:0/16:0/0:0) => CL(10:0/15:1(11Z)/20:1(13Z)/25:1(9Z))
2-MLCL(16:0/16:0/16:0/0:0) => CL(10:0/15:1(11Z)/20:1(13Z)/27:0)
2-MLCL(16:0/16:0/16:0/0:0) => CL(10:0/15:1(11Z)/20:1(13Z)/27:1(11Z))
2-MLCL(16:0/16:0/16:0/0:0) => CL(10:0/15:1(11Z)/20:1(13Z)/27:1(9Z))
2-MLCL(16:0/16:0/16:0/0:0) => CL(10:0/15:1(11Z)/22:0/23:1(11Z))
2-MLCL(16:0/16:0/16:0/0:0) => CL(10:0/15:1(11Z)/22:0/23:1(9Z))
2-MLCL(16:0/16:0/16:0/0:0) => CL(10:0/15:1(11Z)/22:0/25:0)
2-MLCL(16:0/16:0/16:0/0:0) => CL(10:0/15:1(11Z)/22:0/25:1(11Z))
2-MLCL(16:0/16:0/16:0/0:0) => CL(10:0/15:1(11Z)/22:0/25:1(9Z))
2-MLCL(16:0/16:0/16:0/0:0) => CL(10:0/15:1(11Z)/22:1(11Z)/23:1(11Z))
2-MLCL(16:0/16:0/16:0/0:0) => CL(10:0/15:1(11Z)/22:1(11Z)/23:1(9Z))
2-MLCL(16:0/16:0/16:0/0:0) => CL(10:0/15:1(11Z)/22:1(11Z)/25:0)
2-MLCL(16:0/16:0/16:0/0:0) => CL(10:0/15:1(11Z)/22:1(11Z)/25:1(11Z))
2-MLCL(16:0/16:0/16:0/0:0) => CL(10:0/15:1(11Z)/22:1(11Z)/25:1(9Z))
2-MLCL(16:0/16:0/16:0/0:0) => CL(10:0/15:1(11Z)/22:1(9Z)/23:1(11Z))
2-MLCL(16:0/16:0/16:0/0:0) => CL(10:0/15:1(11Z)/22:1(9Z)/23:1(9Z))
2-MLCL(16:0/16:0/16:0/0:0) => CL(10:0/15:1(11Z)/22:1(9Z)/25:0)
2-MLCL(16:0/16:0/16:0/0:0) => CL(10:0/15:1(11Z)/22:1(9Z)/25:1(11Z))
2-MLCL(16:0/16:0/16:0/0:0) => CL(10:0/15:1(11Z)/22:1(9Z)/25:1(9Z))
2-MLCL(16:0/16:0/16:0/0:0) => CL(10:0/15:1(11Z)/23:1(11Z)/24:0)
2-MLCL(16:0/16:0/16:0/0:0) => CL(10:0/15:1(11Z)/23:1(11Z)/24:1(11Z))
2-MLCL(16:0/16:0/16:0/0:0) => CL(10:0/15:1(11Z)/23:1(11Z)/24:1(9Z))
2-MLCL(16:0/16:0/16:0/0:0) => CL(10:0/15:1(11Z)/23:1(9Z)/24:0)
2-MLCL(16:0/16:0/16:0/0:0) => CL(10:0/15:1(11Z)/23:1(9Z)/24:1(11Z))
2-MLCL(16:0/16:0/16:0/0:0) => CL(10:0/15:1(11Z)/23:1(9Z)/24:1(9Z))
2-MLCL(16:0/16:0/16:0/0:0) => CL(10:0/15:1(9Z)/15:1(11Z)/20:0)
2-MLCL(16:0/16:0/16:0/0:0) => CL(10:0/15:1(9Z)/15:1(11Z)/20:1(11Z))
2-MLCL(16:0/16:0/16:0/0:0) => CL(10:0/15:1(9Z)/15:1(11Z)/20:1(13Z))
2-MLCL(16:0/16:0/16:0/0:0) => CL(10:0/15:1(9Z)/15:1(11Z)/22:0)
2-MLCL(16:0/16:0/16:0/0:0) => CL(10:0/15:1(9Z)/15:1(11Z)/22:1(11Z))
2-MLCL(16:0/16:0/16:0/0:0) => CL(10:0/15:1(9Z)/15:1(11Z)/22:1(9Z))
2-MLCL(16:0/16:0/16:0/0:0) => CL(10:0/15:1(9Z)/15:1(11Z)/24:0)
2-MLCL(16:0/16:0/16:0/0:0) => CL(10:0/15:1(9Z)/15:1(11Z)/24:1(11Z))
2-MLCL(16:0/16:0/16:0/0:0) => CL(10:0/15:1(9Z)/15:1(11Z)/24:1(9Z))
2-MLCL(16:0/16:0/16:0/0:0) => CL(10:0/15:1(9Z)/15:1(11Z)/26:1(11Z))
2-MLCL(16:0/16:0/16:0/0:0) => CL(10:0/15:1(9Z)/15:1(11Z)/26:1(9Z))
2-MLCL(16:0/16:0/16:0/0:0) => CL(10:0/15:1(9Z)/15:1(11Z)/28:0)
2-MLCL(16:0/16:0/16:0/0:0) => CL(10:0/15:1(9Z)/15:1(11Z)/28:1(11Z))
2-MLCL(16:0/16:0/16:0/0:0) => CL(10:0/15:1(9Z)/15:1(11Z)/28:1(9Z))
2-MLCL(16:0/16:0/16:0/0:0) => CL(10:0/15:1(9Z)/15:1(11Z)/30:0)
2-MLCL(10:0/15:1(9Z)/15:1(9Z)/0:0) => CL(10:0/15:1(9Z)/15:1(9Z)/20:0)
2-MLCL(10:0/15:1(9Z)/15:1(9Z)/0:0) => CL(10:0/15:1(9Z)/15:1(9Z)/20:1(11Z))
2-MLCL(10:0/15:1(9Z)/15:1(9Z)/0:0) => CL(10:0/15:1(9Z)/15:1(9Z)/20:1(13Z))
2-MLCL(10:0/15:1(9Z)/15:1(9Z)/0:0) => CL(10:0/15:1(9Z)/15:1(9Z)/22:0)
2-MLCL(10:0/15:1(9Z)/15:1(9Z)/0:0) => CL(10:0/15:1(9Z)/15:1(9Z)/22:1(11Z))
2-MLCL(10:0/15:1(9Z)/15:1(9Z)/0:0) => CL(10:0/15:1(9Z)/15:1(9Z)/22:1(9Z))
2-MLCL(10:0/15:1(9Z)/15:1(9Z)/0:0) => CL(10:0/15:1(9Z)/15:1(9Z)/24:0)
2-MLCL(10:0/15:1(9Z)/15:1(9Z)/0:0) => CL(10:0/15:1(9Z)/15:1(9Z)/24:1(11Z))
2-MLCL(10:0/15:1(9Z)/15:1(9Z)/0:0) => CL(10:0/15:1(9Z)/15:1(9Z)/24:1(9Z))
2-MLCL(10:0/15:1(9Z)/15:1(9Z)/0:0) => CL(10:0/15:1(9Z)/15:1(9Z)/26:0)
2-MLCL(10:0/15:1(9Z)/15:1(9Z)/0:0) => CL(10:0/15:1(9Z)/15:1(9Z)/26:1(11Z))
2-MLCL(10:0/15:1(9Z)/15:1(9Z)/0:0) => CL(10:0/15:1(9Z)/15:1(9Z)/26:1(9Z))
2-MLCL(10:0/15:1(9Z)/15:1(9Z)/0:0) => CL(10:0/15:1(9Z)/15:1(9Z)/28:0)
2-MLCL(10:0/15:1(9Z)/15:1(9Z)/0:0) => CL(10:0/15:1(9Z)/15:1(9Z)/28:1(11Z))
2-MLCL(10:0/15:1(9Z)/15:1(9Z)/0:0) => CL(10:0/15:1(9Z)/15:1(9Z)/28:1(9Z))
2-MLCL(10:0/15:1(9Z)/15:1(9Z)/0:0) => CL(10:0/15:1(9Z)/15:1(9Z)/30:0)
2-MLCL(16:0/16:0/16:0/0:0) => CL(10:0/15:1(9Z)/16:0/23:1(11Z))
2-MLCL(16:0/16:0/16:0/0:0) => CL(10:0/15:1(9Z)/16:0/23:1(9Z))
2-MLCL(16:0/16:0/16:0/0:0) => CL(10:0/15:1(9Z)/16:0/25:0)
2-MLCL(16:0/16:0/16:0/0:0) => CL(10:0/15:1(9Z)/16:0/25:1(11Z))
2-MLCL(16:0/16:0/16:0/0:0) => CL(10:0/15:1(9Z)/16:0/25:1(9Z))
2-MLCL(16:0/16:0/16:0/0:0) => CL(10:0/15:1(9Z)/16:0/27:0)
2-MLCL(16:0/16:0/16:0/0:0) => CL(10:0/15:1(9Z)/16:0/27:1(11Z))
2-MLCL(16:0/16:0/16:0/0:0) => CL(10:0/15:1(9Z)/16:0/27:1(9Z))
2-MLCL(16:0/16:0/16:0/0:0) => CL(10:0/15:1(9Z)/16:0/29:0)
2-MLCL(16:0/16:0/16:0/0:0) => CL(10:0/15:1(9Z)/16:1(11Z)/23:1(11Z))
2-MLCL(16:0/16:0/16:0/0:0) => CL(10:0/15:1(9Z)/16:1(11Z)/23:1(9Z))
2-MLCL(16:0/16:0/16:0/0:0) => CL(10:0/15:1(9Z)/16:1(11Z)/25:0)
2-MLCL(16:0/16:0/16:0/0:0) => CL(10:0/15:1(9Z)/16:1(11Z)/25:1(11Z))
2-MLCL(16:0/16:0/16:0/0:0) => CL(10:0/15:1(9Z)/16:1(11Z)/25:1(9Z))
2-MLCL(16:0/16:0/16:0/0:0) => CL(10:0/15:1(9Z)/16:1(11Z)/27:0)
2-MLCL(16:0/16:0/16:0/0:0) => CL(10:0/15:1(9Z)/16:1(11Z)/27:1(11Z))
2-MLCL(16:0/16:0/16:0/0:0) => CL(10:0/15:1(9Z)/16:1(11Z)/27:1(9Z))
2-MLCL(16:0/16:0/16:0/0:0) => CL(10:0/15:1(9Z)/16:1(11Z)/29:0)
2-MLCL(16:0/16:0/16:0/0:0) => CL(10:0/15:1(9Z)/16:1(9Z)/23:1(11Z))
2-MLCL(16:0/16:0/16:0/0:0) => CL(10:0/15:1(9Z)/16:1(9Z)/23:1(9Z))
2-MLCL(16:0/16:0/16:0/0:0) => CL(10:0/15:1(9Z)/16:1(9Z)/25:0)
2-MLCL(16:0/16:0/16:0/0:0) => CL(10:0/15:1(9Z)/16:1(9Z)/25:1(11Z))
2-MLCL(16:0/16:0/16:0/0:0) => CL(10:0/15:1(9Z)/16:1(9Z)/25:1(9Z))
2-MLCL(16:0/16:0/16:0/0:0) => CL(10:0/15:1(9Z)/16:1(9Z)/27:0)
2-MLCL(16:0/16:0/16:0/0:0) => CL(10:0/15:1(9Z)/16:1(9Z)/27:1(11Z))
2-MLCL(16:0/16:0/16:0/0:0) => CL(10:0/15:1(9Z)/16:1(9Z)/27:1(9Z))
2-MLCL(16:0/16:0/16:0/0:0) => CL(10:0/15:1(9Z)/16:1(9Z)/29:0)
2-MLCL(10:0/15:1(9Z)/18:0/0:0) => CL(10:0/15:1(9Z)/18:0/23:1(11Z))
2-MLCL(10:0/15:1(9Z)/18:0/0:0) => CL(10:0/15:1(9Z)/18:0/23:1(9Z))
2-MLCL(10:0/15:1(9Z)/18:0/0:0) => CL(10:0/15:1(9Z)/18:0/25:0)
2-MLCL(10:0/15:1(9Z)/18:0/0:0) => CL(10:0/15:1(9Z)/18:0/25:1(9Z))
2-MLCL(10:0/15:1(9Z)/18:0/0:0) => CL(10:0/15:1(9Z)/18:0/27:0)
2-MLCL(10:0/15:1(9Z)/18:0/0:0) => CL(10:0/15:1(9Z)/18:0/27:1(11Z))
2-MLCL(10:0/15:1(9Z)/18:0/0:0) => CL(10:0/15:1(9Z)/18:0/27:1(9Z))
2-MLCL(10:0/15:1(9Z)/18:0/0:0) => CL(10:0/15:1(9Z)/18:0/29:0)
2-MLCL(16:0/16:0/16:0/0:0) => CL(10:0/15:1(9Z)/18:1(11Z)/23:1(11Z))
2-MLCL(16:0/16:0/16:0/0:0) => CL(10:0/15:1(9Z)/18:1(11Z)/23:1(9Z))
2-MLCL(16:0/16:0/16:0/0:0) => CL(10:0/15:1(9Z)/18:1(11Z)/25:0)
2-MLCL(16:0/16:0/16:0/0:0) => CL(10:0/15:1(9Z)/18:1(11Z)/25:1(11Z))
2-MLCL(16:0/16:0/16:0/0:0) => CL(10:0/15:1(9Z)/18:1(11Z)/27:0)
2-MLCL(16:0/16:0/16:0/0:0) => CL(10:0/15:1(9Z)/18:1(11Z)/27:1(11Z))
2-MLCL(16:0/16:0/16:0/0:0) => CL(10:0/15:1(9Z)/18:1(11Z)/27:1(9Z))
2-MLCL(16:0/16:0/16:0/0:0) => CL(10:0/15:1(9Z)/18:1(11Z)/29:0)
2-MLCL(10:0/15:1(9Z)/18:1(9Z)/0:0) => CL(10:0/15:1(9Z)/18:1(9Z)/23:1(11Z))
2-MLCL(10:0/15:1(9Z)/18:1(9Z)/0:0) => CL(10:0/15:1(9Z)/18:1(9Z)/23:1(9Z))
2-MLCL(10:0/15:1(9Z)/18:1(9Z)/0:0) => CL(10:0/15:1(9Z)/18:1(9Z)/25:1(11Z))
2-MLCL(10:0/15:1(9Z)/18:1(9Z)/0:0) => CL(10:0/15:1(9Z)/18:1(9Z)/25:1(9Z))
2-MLCL(10:0/15:1(9Z)/18:1(9Z)/0:0) => CL(10:0/15:1(9Z)/18:1(9Z)/27:0)
2-MLCL(10:0/15:1(9Z)/18:1(9Z)/0:0) => CL(10:0/15:1(9Z)/18:1(9Z)/27:1(11Z))
2-MLCL(10:0/15:1(9Z)/18:1(9Z)/0:0) => CL(10:0/15:1(9Z)/18:1(9Z)/27:1(9Z))
2-MLCL(10:0/15:1(9Z)/18:1(9Z)/0:0) => CL(10:0/15:1(9Z)/18:1(9Z)/29:0)
2-MLCL(10:0/15:1(9Z)/20:0/0:0) => CL(10:0/15:1(9Z)/20:0/23:1(11Z))
2-MLCL(10:0/15:1(9Z)/20:0/0:0) => CL(10:0/15:1(9Z)/20:0/23:1(9Z))
2-MLCL(10:0/15:1(9Z)/20:0/0:0) => CL(10:0/15:1(9Z)/20:0/25:0)
2-MLCL(10:0/15:1(9Z)/20:0/0:0) => CL(10:0/15:1(9Z)/20:0/25:1(11Z))
2-MLCL(10:0/15:1(9Z)/20:0/0:0) => CL(10:0/15:1(9Z)/20:0/25:1(9Z))
2-MLCL(10:0/15:1(9Z)/20:0/0:0) => CL(10:0/15:1(9Z)/20:0/27:0)
2-MLCL(10:0/15:1(9Z)/20:0/0:0) => CL(10:0/15:1(9Z)/20:0/27:1(9Z))
2-MLCL(10:0/15:1(9Z)/20:1(11Z)/0:0) => CL(10:0/15:1(9Z)/20:1(11Z)/23:1(11Z))
2-MLCL(10:0/15:1(9Z)/20:1(11Z)/0:0) => CL(10:0/15:1(9Z)/20:1(11Z)/23:1(9Z))
2-MLCL(10:0/15:1(9Z)/20:1(11Z)/0:0) => CL(10:0/15:1(9Z)/20:1(11Z)/25:0)
2-MLCL(10:0/15:1(9Z)/20:1(11Z)/0:0) => CL(10:0/15:1(9Z)/20:1(11Z)/25:1(11Z))
2-MLCL(10:0/15:1(9Z)/20:1(11Z)/0:0) => CL(10:0/15:1(9Z)/20:1(11Z)/25:1(9Z))
2-MLCL(10:0/15:1(9Z)/20:1(11Z)/0:0) => CL(10:0/15:1(9Z)/20:1(11Z)/27:0)
2-MLCL(10:0/15:1(9Z)/20:1(11Z)/0:0) => CL(10:0/15:1(9Z)/20:1(11Z)/27:1(11Z))
2-MLCL(10:0/15:1(9Z)/20:1(11Z)/0:0) => CL(10:0/15:1(9Z)/20:1(11Z)/27:1(9Z))
2-MLCL(16:0/16:0/16:0/0:0) => CL(10:0/15:1(9Z)/20:1(13Z)/23:1(11Z))
2-MLCL(16:0/16:0/16:0/0:0) => CL(10:0/15:1(9Z)/20:1(13Z)/23:1(9Z))
2-MLCL(16:0/16:0/16:0/0:0) => CL(10:0/15:1(9Z)/20:1(13Z)/25:0)
2-MLCL(16:0/16:0/16:0/0:0) => CL(10:0/15:1(9Z)/20:1(13Z)/25:1(11Z))
2-MLCL(16:0/16:0/16:0/0:0) => CL(10:0/15:1(9Z)/20:1(13Z)/25:1(9Z))
2-MLCL(16:0/16:0/16:0/0:0) => CL(10:0/15:1(9Z)/20:1(13Z)/27:0)
2-MLCL(16:0/16:0/16:0/0:0) => CL(10:0/15:1(9Z)/20:1(13Z)/27:1(11Z))
2-MLCL(16:0/16:0/16:0/0:0) => CL(10:0/15:1(9Z)/20:1(13Z)/27:1(9Z))
2-MLCL(16:0/16:0/16:0/0:0) => CL(10:0/15:1(9Z)/22:0/23:1(11Z))
2-MLCL(16:0/16:0/16:0/0:0) => CL(10:0/15:1(9Z)/22:0/23:1(9Z))
2-MLCL(16:0/16:0/16:0/0:0) => CL(10:0/15:1(9Z)/22:0/25:1(11Z))
2-MLCL(16:0/16:0/16:0/0:0) => CL(10:0/15:1(9Z)/22:0/25:1(9Z))
2-MLCL(16:0/16:0/16:0/0:0) => CL(10:0/15:1(9Z)/22:1(11Z)/23:1(11Z))
2-MLCL(16:0/16:0/16:0/0:0) => CL(10:0/15:1(9Z)/22:1(11Z)/23:1(9Z))
2-MLCL(16:0/16:0/16:0/0:0) => CL(10:0/15:1(9Z)/22:1(11Z)/25:0)
2-MLCL(16:0/16:0/16:0/0:0) => CL(10:0/15:1(9Z)/22:1(11Z)/25:1(11Z))
2-MLCL(16:0/16:0/16:0/0:0) => CL(10:0/15:1(9Z)/22:1(11Z)/25:1(9Z))
2-MLCL(16:0/16:0/16:0/0:0) => CL(10:0/15:1(9Z)/22:1(9Z)/23:1(11Z))
2-MLCL(16:0/16:0/16:0/0:0) => CL(10:0/15:1(9Z)/22:1(9Z)/23:1(9Z))
2-MLCL(16:0/16:0/16:0/0:0) => CL(10:0/15:1(9Z)/22:1(9Z)/25:0)
2-MLCL(16:0/16:0/16:0/0:0) => CL(10:0/15:1(9Z)/22:1(9Z)/25:1(9Z))
2-MLCL(16:0/16:0/16:0/0:0) => CL(10:0/15:1(9Z)/23:1(11Z)/24:0)
2-MLCL(16:0/16:0/16:0/0:0) => CL(10:0/15:1(9Z)/23:1(11Z)/24:1(9Z))
2-MLCL(16:0/16:0/16:0/0:0) => CL(10:0/15:1(9Z)/23:1(9Z)/24:0)
2-MLCL(16:0/16:0/16:0/0:0) => CL(10:0/15:1(9Z)/23:1(9Z)/24:1(9Z))
2-MLCL(16:0/16:0/16:0/0:0) => CL(10:0/16:0/16:0/16:0)
2-MLCL(16:0/16:0/18:0/0:0) => CL(10:0/16:0/16:0/18:0)
2-MLCL(10:0/16:0/16:0/0:0) => CL(10:0/16:0/16:0/18:1(9Z))
2-MLCL(16:0/16:0/20:0/0:0) => CL(10:0/16:0/16:0/20:0)
2-MLCL(10:0/16:0/16:0/0:0) => CL(10:0/16:0/16:0/20:1(11Z))
2-MLCL(10:0/16:0/16:0/0:0) => CL(10:0/16:0/16:0/20:1(13Z))
2-MLCL(16:0/16:0/22:0/0:0) => CL(10:0/16:0/16:0/22:0)
2-MLCL(10:0/16:0/16:0/0:0) => CL(10:0/16:0/16:0/22:1(11Z))
2-MLCL(10:0/16:0/16:0/0:0) => CL(10:0/16:0/16:0/22:1(9Z))
2-MLCL(10:0/16:0/16:0/0:0) => CL(10:0/16:0/16:0/24:1(11Z))
2-MLCL(10:0/16:0/16:0/0:0) => CL(10:0/16:0/16:0/24:1(9Z))
2-MLCL(10:0/16:0/16:0/0:0) => CL(10:0/16:0/16:0/26:0)
2-MLCL(10:0/16:0/16:0/0:0) => CL(10:0/16:0/16:0/26:1(11Z))
2-MLCL(10:0/16:0/16:0/0:0) => CL(10:0/16:0/16:0/26:1(9Z))
2-MLCL(10:0/16:0/16:0/0:0) => CL(10:0/16:0/16:0/28:0)
2-MLCL(10:0/16:0/16:0/0:0) => CL(10:0/16:0/16:0/28:1(11Z))
2-MLCL(10:0/16:0/16:0/0:0) => CL(10:0/16:0/16:0/28:1(9Z))
2-MLCL(10:0/16:0/16:0/0:0) => CL(10:0/16:0/16:0/30:0)
2-MLCL(16:0/16:0/16:0/0:0) => CL(10:0/16:0/16:1(11Z)/18:0)
2-MLCL(16:0/16:0/16:0/0:0) => CL(10:0/16:0/16:1(11Z)/18:1(11Z))
2-MLCL(16:0/16:0/16:0/0:0) => CL(10:0/16:0/16:1(11Z)/18:1(9Z))
2-MLCL(16:0/16:0/16:0/0:0) => CL(10:0/16:0/16:1(11Z)/20:0)
2-MLCL(16:0/16:0/16:0/0:0) => CL(10:0/16:0/16:1(11Z)/20:1(11Z))
2-MLCL(16:0/16:0/16:0/0:0) => CL(10:0/16:0/16:1(11Z)/20:1(13Z))
2-MLCL(16:0/16:0/16:0/0:0) => CL(10:0/16:0/16:1(11Z)/22:0)
2-MLCL(16:0/16:0/16:0/0:0) => CL(10:0/16:0/16:1(11Z)/22:1(11Z))
2-MLCL(16:0/16:0/16:0/0:0) => CL(10:0/16:0/16:1(11Z)/22:1(9Z))
2-MLCL(16:0/16:0/16:0/0:0) => CL(10:0/16:0/16:1(11Z)/24:0)
2-MLCL(16:0/16:0/16:0/0:0) => CL(10:0/16:0/16:1(11Z)/24:1(11Z))
2-MLCL(16:0/16:0/16:0/0:0) => CL(10:0/16:0/16:1(11Z)/24:1(9Z))
2-MLCL(16:0/16:0/16:0/0:0) => CL(10:0/16:0/16:1(11Z)/26:0)
2-MLCL(16:0/16:0/16:0/0:0) => CL(10:0/16:0/16:1(11Z)/26:1(11Z))
2-MLCL(16:0/16:0/16:0/0:0) => CL(10:0/16:0/16:1(11Z)/26:1(9Z))
2-MLCL(16:0/16:0/16:0/0:0) => CL(10:0/16:0/16:1(11Z)/28:0)
2-MLCL(16:0/16:0/16:0/0:0) => CL(10:0/16:0/16:1(11Z)/28:1(11Z))
2-MLCL(16:0/16:0/16:0/0:0) => CL(10:0/16:0/16:1(11Z)/28:1(9Z))
2-MLCL(16:0/16:0/16:0/0:0) => CL(10:0/16:0/16:1(11Z)/30:0)
2-MLCL(10:0/16:0/16:1(9Z)/0:0) => CL(10:0/16:0/16:1(9Z)/18:0)
2-MLCL(10:0/16:0/16:1(9Z)/0:0) => CL(10:0/16:0/16:1(9Z)/18:1(11Z))
2-MLCL(10:0/16:0/16:1(9Z)/0:0) => CL(10:0/16:0/16:1(9Z)/18:1(9Z))
2-MLCL(10:0/16:0/16:1(9Z)/0:0) => CL(10:0/16:0/16:1(9Z)/20:0)
2-MLCL(10:0/16:0/16:1(9Z)/0:0) => CL(10:0/16:0/16:1(9Z)/20:1(11Z))
2-MLCL(10:0/16:0/16:1(9Z)/0:0) => CL(10:0/16:0/16:1(9Z)/20:1(13Z))
2-MLCL(10:0/16:0/16:1(9Z)/0:0) => CL(10:0/16:0/16:1(9Z)/22:0)
2-MLCL(10:0/16:0/16:1(9Z)/0:0) => CL(10:0/16:0/16:1(9Z)/22:1(11Z))
2-MLCL(10:0/16:0/16:1(9Z)/0:0) => CL(10:0/16:0/16:1(9Z)/22:1(9Z))
2-MLCL(10:0/16:0/16:1(9Z)/0:0) => CL(10:0/16:0/16:1(9Z)/24:0)
2-MLCL(10:0/16:0/16:1(9Z)/0:0) => CL(10:0/16:0/16:1(9Z)/24:1(11Z))
2-MLCL(10:0/16:0/16:1(9Z)/0:0) => CL(10:0/16:0/16:1(9Z)/24:1(9Z))
2-MLCL(10:0/16:0/16:1(9Z)/0:0) => CL(10:0/16:0/16:1(9Z)/26:0)
2-MLCL(10:0/16:0/16:1(9Z)/0:0) => CL(10:0/16:0/16:1(9Z)/26:1(11Z))
2-MLCL(10:0/16:0/16:1(9Z)/0:0) => CL(10:0/16:0/16:1(9Z)/26:1(9Z))
2-MLCL(10:0/16:0/16:1(9Z)/0:0) => CL(10:0/16:0/16:1(9Z)/28:0)
2-MLCL(10:0/16:0/16:1(9Z)/0:0) => CL(10:0/16:0/16:1(9Z)/28:1(11Z))
2-MLCL(10:0/16:0/16:1(9Z)/0:0) => CL(10:0/16:0/16:1(9Z)/28:1(9Z))
2-MLCL(10:0/16:0/16:1(9Z)/0:0) => CL(10:0/16:0/16:1(9Z)/30:0)
2-MLCL(16:0/18:0/18:0/0:0) => CL(10:0/16:0/18:0/18:0)
2-MLCL(10:0/16:0/18:0/0:0) => CL(10:0/16:0/18:0/18:1(11Z))
2-MLCL(10:0/16:0/18:0/0:0) => CL(10:0/16:0/18:0/18:1(9Z))
2-MLCL(16:0/18:0/20:0/0:0) => CL(10:0/16:0/18:0/20:0)
2-MLCL(10:0/16:0/18:0/0:0) => CL(10:0/16:0/18:0/20:1(11Z))
2-MLCL(10:0/16:0/18:0/0:0) => CL(10:0/16:0/18:0/20:1(13Z))
2-MLCL(16:0/18:0/22:0/0:0) => CL(10:0/16:0/18:0/22:0)
2-MLCL(10:0/16:0/18:0/0:0) => CL(10:0/16:0/18:0/22:1(11Z))
2-MLCL(10:0/16:0/18:0/0:0) => CL(10:0/16:0/18:0/22:1(9Z))
2-MLCL(10:0/16:0/18:0/0:0) => CL(10:0/16:0/18:0/24:0)
2-MLCL(10:0/16:0/18:0/0:0) => CL(10:0/16:0/18:0/24:1(11Z))
2-MLCL(10:0/16:0/18:0/0:0) => CL(10:0/16:0/18:0/24:1(9Z))
2-MLCL(10:0/16:0/18:0/0:0) => CL(10:0/16:0/18:0/26:0)
2-MLCL(10:0/16:0/18:0/0:0) => CL(10:0/16:0/18:0/26:1(11Z))
2-MLCL(10:0/16:0/18:0/0:0) => CL(10:0/16:0/18:0/26:1(9Z))
2-MLCL(10:0/16:0/18:0/0:0) => CL(10:0/16:0/18:0/28:0)
2-MLCL(10:0/16:0/18:0/0:0) => CL(10:0/16:0/18:0/28:1(11Z))
2-MLCL(10:0/16:0/18:0/0:0) => CL(10:0/16:0/18:0/28:1(9Z))
2-MLCL(16:0/16:0/16:0/0:0) => CL(10:0/16:0/18:1(11Z)/18:1(11Z))
2-MLCL(16:0/16:0/16:0/0:0) => CL(10:0/16:0/18:1(11Z)/18:1(9Z))
2-MLCL(16:0/16:0/16:0/0:0) => CL(10:0/16:0/18:1(11Z)/20:0)
2-MLCL(16:0/16:0/16:0/0:0) => CL(10:0/16:0/18:1(11Z)/20:1(11Z))
2-MLCL(16:0/16:0/16:0/0:0) => CL(10:0/16:0/18:1(11Z)/20:1(13Z))
2-MLCL(16:0/16:0/16:0/0:0) => CL(10:0/16:0/18:1(11Z)/22:0)
2-MLCL(16:0/16:0/16:0/0:0) => CL(10:0/16:0/18:1(11Z)/22:1(11Z))
2-MLCL(16:0/16:0/16:0/0:0) => CL(10:0/16:0/18:1(11Z)/22:1(9Z))
2-MLCL(16:0/16:0/16:0/0:0) => CL(10:0/16:0/18:1(11Z)/24:0)
2-MLCL(16:0/16:0/16:0/0:0) => CL(10:0/16:0/18:1(11Z)/24:1(11Z))
2-MLCL(16:0/16:0/16:0/0:0) => CL(10:0/16:0/18:1(11Z)/24:1(9Z))
2-MLCL(16:0/16:0/16:0/0:0) => CL(10:0/16:0/18:1(11Z)/26:0)
2-MLCL(16:0/16:0/16:0/0:0) => CL(10:0/16:0/18:1(11Z)/26:1(11Z))
2-MLCL(16:0/16:0/16:0/0:0) => CL(10:0/16:0/18:1(11Z)/26:1(9Z))
2-MLCL(16:0/16:0/16:0/0:0) => CL(10:0/16:0/18:1(11Z)/28:0)
2-MLCL(16:0/16:0/16:0/0:0) => CL(10:0/16:0/18:1(11Z)/28:1(11Z))
2-MLCL(16:0/16:0/16:0/0:0) => CL(10:0/16:0/18:1(11Z)/28:1(9Z))
2-MLCL(10:0/16:0/18:1(9Z)/0:0) => CL(10:0/16:0/18:1(9Z)/18:1(11Z))
2-MLCL(10:0/16:0/18:1(9Z)/0:0) => CL(10:0/16:0/18:1(9Z)/18:1(9Z))
2-MLCL(10:0/16:0/18:1(9Z)/0:0) => CL(10:0/16:0/18:1(9Z)/20:0)
2-MLCL(10:0/16:0/18:1(9Z)/0:0) => CL(10:0/16:0/18:1(9Z)/20:1(11Z))
2-MLCL(10:0/16:0/18:1(9Z)/0:0) => CL(10:0/16:0/18:1(9Z)/20:1(13Z))
2-MLCL(10:0/16:0/18:1(9Z)/0:0) => CL(10:0/16:0/18:1(9Z)/22:0)
2-MLCL(10:0/16:0/18:1(9Z)/0:0) => CL(10:0/16:0/18:1(9Z)/22:1(11Z))
2-MLCL(10:0/16:0/18:1(9Z)/0:0) => CL(10:0/16:0/18:1(9Z)/22:1(9Z))
2-MLCL(10:0/16:0/18:1(9Z)/0:0) => CL(10:0/16:0/18:1(9Z)/24:0)
2-MLCL(10:0/16:0/18:1(9Z)/0:0) => CL(10:0/16:0/18:1(9Z)/24:1(11Z))
2-MLCL(10:0/16:0/18:1(9Z)/0:0) => CL(10:0/16:0/18:1(9Z)/24:1(9Z))
2-MLCL(10:0/16:0/18:1(9Z)/0:0) => CL(10:0/16:0/18:1(9Z)/26:0)
2-MLCL(10:0/16:0/18:1(9Z)/0:0) => CL(10:0/16:0/18:1(9Z)/26:1(11Z))
2-MLCL(10:0/16:0/18:1(9Z)/0:0) => CL(10:0/16:0/18:1(9Z)/26:1(9Z))
2-MLCL(10:0/16:0/18:1(9Z)/0:0) => CL(10:0/16:0/18:1(9Z)/28:0)
2-MLCL(10:0/16:0/18:1(9Z)/0:0) => CL(10:0/16:0/18:1(9Z)/28:1(11Z))
2-MLCL(10:0/16:0/18:1(9Z)/0:0) => CL(10:0/16:0/18:1(9Z)/28:1(9Z))
2-MLCL(16:0/20:0/20:0/0:0) => CL(10:0/16:0/20:0/20:0)
2-MLCL(10:0/16:0/20:0/0:0) => CL(10:0/16:0/20:0/20:1(11Z))
2-MLCL(10:0/16:0/20:0/0:0) => CL(10:0/16:0/20:0/20:1(13Z))
2-MLCL(10:0/16:0/20:0/0:0) => CL(10:0/16:0/20:0/22:0)
2-MLCL(10:0/16:0/20:0/0:0) => CL(10:0/16:0/20:0/22:1(11Z))
2-MLCL(10:0/16:0/20:0/0:0) => CL(10:0/16:0/20:0/22:1(9Z))
2-MLCL(10:0/16:0/20:0/0:0) => CL(10:0/16:0/20:0/24:0)
2-MLCL(10:0/16:0/20:0/0:0) => CL(10:0/16:0/20:0/24:1(11Z))
2-MLCL(10:0/16:0/20:0/0:0) => CL(10:0/16:0/20:0/24:1(9Z))
2-MLCL(10:0/16:0/20:0/0:0) => CL(10:0/16:0/20:0/26:0)
2-MLCL(10:0/16:0/20:0/0:0) => CL(10:0/16:0/20:0/26:1(11Z))
2-MLCL(10:0/16:0/20:0/0:0) => CL(10:0/16:0/20:0/26:1(9Z))
2-MLCL(10:0/16:0/20:1(11Z)/0:0) => CL(10:0/16:0/20:1(11Z)/20:1(11Z))
2-MLCL(10:0/16:0/20:1(11Z)/0:0) => CL(10:0/16:0/20:1(11Z)/20:1(13Z))
2-MLCL(10:0/16:0/20:1(11Z)/0:0) => CL(10:0/16:0/20:1(11Z)/22:0)
2-MLCL(10:0/16:0/20:1(11Z)/0:0) => CL(10:0/16:0/20:1(11Z)/22:1(11Z))
2-MLCL(10:0/16:0/20:1(11Z)/0:0) => CL(10:0/16:0/20:1(11Z)/22:1(9Z))
2-MLCL(10:0/16:0/20:1(11Z)/0:0) => CL(10:0/16:0/20:1(11Z)/24:0)
2-MLCL(10:0/16:0/20:1(11Z)/0:0) => CL(10:0/16:0/20:1(11Z)/24:1(11Z))
2-MLCL(10:0/16:0/20:1(11Z)/0:0) => CL(10:0/16:0/20:1(11Z)/24:1(9Z))
2-MLCL(10:0/16:0/20:1(11Z)/0:0) => CL(10:0/16:0/20:1(11Z)/26:0)
2-MLCL(10:0/16:0/20:1(11Z)/0:0) => CL(10:0/16:0/20:1(11Z)/26:1(11Z))
2-MLCL(10:0/16:0/20:1(11Z)/0:0) => CL(10:0/16:0/20:1(11Z)/26:1(9Z))
2-MLCL(16:0/16:0/16:0/0:0) => CL(10:0/16:0/20:1(13Z)/20:1(11Z))
2-MLCL(16:0/16:0/16:0/0:0) => CL(10:0/16:0/20:1(13Z)/20:1(13Z))
2-MLCL(16:0/16:0/16:0/0:0) => CL(10:0/16:0/20:1(13Z)/22:0)
2-MLCL(16:0/16:0/16:0/0:0) => CL(10:0/16:0/20:1(13Z)/22:1(11Z))
2-MLCL(16:0/16:0/16:0/0:0) => CL(10:0/16:0/20:1(13Z)/22:1(9Z))
2-MLCL(16:0/16:0/16:0/0:0) => CL(10:0/16:0/20:1(13Z)/24:0)
2-MLCL(16:0/16:0/16:0/0:0) => CL(10:0/16:0/20:1(13Z)/24:1(11Z))
2-MLCL(16:0/16:0/16:0/0:0) => CL(10:0/16:0/20:1(13Z)/24:1(9Z))
2-MLCL(16:0/16:0/16:0/0:0) => CL(10:0/16:0/20:1(13Z)/26:0)
2-MLCL(16:0/16:0/16:0/0:0) => CL(10:0/16:0/20:1(13Z)/26:1(11Z))